EC 3.4.24.7: interstitial collagenase (BRENDA) (part 2 of 7)
Reaction: Cleavage of the triple helix of collagen at about three-quarters of the length of the molecule from the N-terminus, at Gly775-/-Ile in the alpha1(I) chain. Cleaves synthetic substrates and alpha-macroglobulins at bonds where P1' is a hydrophobic residue
Substrates and products in Homo sapiens: acetyl-Pro-Leu-Gly-S-Leu-Leu-Gly ethyl ester + H2O -> ? [Ilies 2003, Scozzafava 2000]; (7-methoxycoumarin-4-yl)-acetyl-Pro-Leu-Gly-Leu-(3-(2,4-dinitrophenyl)-L-2,3-diaminopropionyl)-Ala-Arg-NH2 + H2O -> (7-methoxycoumarin-4-yl)-acetyl-Pro-Leu-Gly + Leu-(3-(2,4-dinitrophenyl)-L-2,3-diaminopropionyl)-Ala-Arg-NH2 [Knauper 2001, Chung 2000]; Collagen + H2O -> ? (type I collagen) [Knauper 2001]; (7-methoxycoumarin-4-yl)-acetyl-Arg-Pro-Lys-Pro-Val-Glu-Nva-Trp-Arg-Lys(dinitrophenyl)-NH2 + H2O -> (7-methoxycoumarin-4-yl)-acetyl-Arg-Pro-Lys-Pro-Val-Glu + Nva-Trp-Arg-Lys(dinitrophenyl)-NH2 [Chung 2000]; Collagen + H2O -> ? (183RWTNNFREY191, together with the C-terminal hemopexin domain, is essential for collagenolytic activity but additional structural elements in the catalytic domain are also required. These elements probably act in a concerted manner to cleave the collagen triple helix) [Chung 2000]; Ac-Pro-Leu-Gly-SCH2(iBu)CO-Leu-Leu-GlyOEt + H2O -> ? [Galardy 1992]; collagen I + H2O -> ? (degradation, calf skin substrate) [Fineschi 2006]; rhodamine 6G-labeled KDP-6-aminohexanoic acid-GPLGIAGIG-6-aminohexanoic acid-PKGY + H2O -> rhodamine 6G-labeled KDP-6-aminohexanoic acid-GPLG + IAGIG-6-aminohexanoic acid-PKGY (fluorescent biosensor, substrate for matrix metalloproteinases MMP-2, MMP-9, MMP-14) [Packard 2009]; Type I collagen + H2O -> ? [Wilkins-Port 2009, Cao 2010]; casein + H2O -> ? (casein zymography assay method) [Green 2010]; type III collagen + H2O -> ? (mechanism of interaction and cleavage of human type III collagen by fibroblast MMP-1 using a panel of recombinant human type III collagens containing engineered sequences in the vicinity of the cleavage site around residue I785, e.g. mutant FG-5015 I785P. Structural features of cleavage site determination in collagen type III, overview) [Williams 2009]; (7-methoxycoumarin-4-yl)acetyl-Pro-cyclohexylalanine-Gly-Nve-His-Ala-(N-3-(2,4-dinitrophenyl)-L-2,3-diaminopropionyl)-NH2 + H2O -> ? (degradation of synthetic substrate is pH-independent) [Gioia 2010]; collagen I alpha-1 chain + H2O -> ? (MMP-14 ectodomain preferentially cleaves the alpha-1 chain) [Gioia 2010]; collagen I alpha-1 chain + H2O -> ? (the overall enzymatic activity is higher on the alpha-2 chain for MMP-1 and MMP-2) [Gioia 2010]; collagen I alpha-2 chain + H2O -> ? (MMP-14 ectodomain preferentially cleaves the alpha-1 chain) [Gioia 2010]; collagen I alpha-2 chain + H2O -> ? (the overall enzymatic activity is higher on the alpha-2 chain for MMP-1 and MMP-2) [Gioia 2010]
Substrates and products in Homo sapiens: 2,4-dinitrophenyl-Pro-Leu-Ala-Leu-Trp-Ala-Arg-OH + H2O -> ? [Nguyen 2013]; 2,4-dinitrophenyl-Pro-beta-cyclohexyl-Ala-Gly-Cys(Me)-His-Ala-Lys(N-methyl-2-aminobenzoyl)-NH2 + H2O -> ? [Lu 2013]; Collagen type III + H2O -> ? (ability of MMP-1 to unwind triple-helical collagen. After binding the triple helix, the CAT domain can reorient to properly face the cleavage site. The dual Arg electrostatic ruler motif is modeled to be exposed in the type III collagen fibril. The two Arg residues found in type III collagen are conserved in the P5' and P17' subsites of types I and II collagen) [Karabencheva-Christova 2017]; MMP-1 preferentially binds the alpha2(I) chain [Karabencheva-Christova 2017]; (GP4Hyp)4-GPQGIAGQRGVVGL4Hyp(GP4Hyp)4-NH2 + H2O -> (GP4Hyp)4-GPQG + IAGQRGVVGL4Hyp(GP4Hyp)4-NH2 (alpha1(I)772-786 THP) [Stawikowski 2015]; (GP4Hyp)4GPQ-Sar-IAGQRGVVG-Nle-GL4Hyp(GP4Hyp)4-NH2 + H2O -> (GP4Hyp)4GPQ-Sar + IAGQRGVVG-Nle-GL4Hyp(GP4Hyp)4-NH2 [Stawikowski 2015]; (GP4Hyp)4GPQ-Sar-IAGQRGVVGL4Hyp(GP4Hyp)4-NH2 + H2O -> (GP4Hyp)4GPQ-Sar + IAGQRGVVGL4Hyp(GP4Hyp)4-NH2 [Stawikowski 2015]; (GP4Hyp)4GPQGIAGQRGVVG-Nle-4Hyp(GP4Hyp)4-NH2 + H2O -> (GP4Hyp)4GPQG + IAGQRGVVG-Nle-4Hyp(GP4Hyp)4-NH2 (the substrate is hydrolyzed at the Gly775-Ile776 bond by the enzyme) [Stawikowski 2015]; several different peptoid residues are incorporated into triple helical substrates at subsites P3, P1, P1', and P10' individually or in combination, and the effects of the peptoid residues are evaluated on the activities of full-length MMP-1 and other MMPs, collagenolytic matrix metalloproteinase activities toward peptomeric triple-helical substrates, overview. Most peptomers show little discrimination between MMPs. A peptomer containing N-methyl Gly (sarcosine) in the P1' subsite and N-isobutyl Gly (Nle) in the P10' subsite is not hydrolysed by MMP-1. Also no activity with (GP4Hyp)4-GPQG-Sar-AGQRGVVGL4Hyp(GP4Hyp)4-NH2, (GP4Hyp)4GPQG-Sar-AGQRGVVG-Nle-4Hyp(GP4Hyp)4-NH2, (GP4Hyp)4G-Sar-QGIAGQRGVVGL4Hyp(GP4Hyp)4-NH2, (GP4Hyp)4GPQGWAGQRGVVG-Nle-4Hyp(GP4Hyp)4-NH2, (GP4Hyp)4-GPQG-NIle-AGQRGVVGL4Hyp(GP4Hyp)4-NH2, (GP4Hyp)4GPQG-Sar-AGQRGVVG-Nle-4Hyp(GP4Hyp)4-NH2, (GP4Hyp)4GP-Lys(Mca)-G-Sar-AGQRGV-Lys(Dnp)-GNle-4Hyp(GP4Hyp)4-NH2 and Ac-(GP4Hyp)4-GP-Lys(Mca)-G-Sar-AGQRGV-Lys(Dnp)G-Nle-4Hyp(GP4Hyp)4-NH2, 4Hyp is hydroxyproline. The P10' subsite is important for collagenous substrate interaction with MMP-1, and this interaction occurs via the HPX domain. Molecular dynamics (MD) simulations, model of MMP-1 with the alpha1(I)772-786 THP, overview [Stawikowski 2015]
Substrates and products in Homo sapiens: Collagen + H2O -> ? (natural collagen fascicles (termed extracellular matrix/ECM) from tendons of 6-months-old rats, degradation patterns of natural collagen-rich extracellular matrix by MMP-1 compared to MMP-13) [Solomonov 2016]; collagen type IV alpha2 + H2O -> ? (cleavage at sites L715 and T917) [Solomonov 2016]; decorin + H2O -> ? (cleavage at site T310) [Solomonov 2016]; Mca-Pro-Leu-Gly-Leu-Dpa-Ala-Arg-NH2 + H2O -> Mca-Pro-Leu-Gly + Leu-Dpa-Ala-Arg-NH2 [Solomonov 2016]
Metals and ions in Homo sapiens: Ca2+ (activates) [Seifter 1971]; Ca2+ (both collagen and globular protein substrates of collagenase may bind Ca2+ and Zn2+ in the active site) [Vettakkorumakankav 1999]; Zn2+ (both collagen and globular protein substrates of collagenase may bind Ca2+ and Zn2+ in the active site) [Vettakkorumakankav 1999]; Ca2+ [Ramos 2007]; Zn2+ (dependent on) [Genevay 2009, Soumetz 2009, Guise 2009, Shim 2009, Zeldich 2010]; Zn2+ (required) [Bauer 2009]; Zn2+ (required for activity) [Williams 2009]; Ca2+ (optimum concentration 5 mM) [Lu 2013]; Zn2+ (in presence of 5 mM Ca2+, optimum concentration 0.001 mM, decrease in activity above) [Lu 2013]; Ca2+ (required) [Stawikowski 2015, Solomonov 2016]; Zn2+ (zinc metalloproteinase) [Stawikowski 2015, Solomonov 2016]
Activators (+) in Homo sapiens: Trypsin (procollagenase activated to collagenase) [Lin 1991]; essential role of activator protein-1 activation in constitutive MMP1 overexpression in Xeroderma pigmentosum-C primary fibroblasts [Tucker 2008]; substance P up-regulates matrix metalloproteinase-1 and down-regulates collagen in human lung fibroblast, overview [Ramos 2007]; proteasome blockade, regardless of the inhibitor used, e.g. proteasome inhibitor I, MG-132, lactacystin, or bortezomib, decreases the production of type I collagen and TIMP-1 and up-regulates that of MMP-1, overview [Fineschi 2006]; rapamycin-induced MMP-1 gene transactivation and AP-1/DNA interactions, rapamycin significantly enhances the expression of interstitial collagenase at the protein and mRNA levels and transcriptionally, rapamycin efficiently activates activator protein-1, AP-1-driven transcription by rapidly inducing c-jun/AP-1 phosphorylation with activation of the c-Jun N-terminal kinase cascade, resulting in enhanced binding of AP-1-DNA complex formation and AP-1-dependent gene transactivation, overview [Poulalhon 2006]; glucose (presence of high glucose levels and interferon gamma in culture medium have a synergistic effect on the expression of matrix metalloproteinases MMP-1, MMP-9 and interleukin-1beta. High glucose also enhances interferon gamma-induced priming effect on lipopolysaccharide-stimulated MMP-1 secretion. High glucose and interferon gamma exert the synergistic effect on MMP-1 expression by enhancing STAT1 phosphorylation and STAT1 transcriptional activity) [Nareika 2009]; interferon gamma (presence of high glucose levels and interferon gamma in culture medium have a synergistic effect on the expression of matrix metalloproteinases MMP-1, MMP-9 and interleukin-1beta. High glucose also enhances interferon gamma-induced priming effect on lipopolysaccharide-stimulated MMP-1 secretion. High glucose and interferon gamma exert the synergistic effect on MMP-1 expression by enhancing STAT1 phosphorylation and STAT1 transcriptional activity) [Nareika 2009]; disruption of caveolae by addition of methyl-beta-cyclodextrin results in a dramatic decline in both motility and invasion abilities of cells with concomitant increase in secreted MMP-2 expression and expression levels of MMP-1 and MMP-9 [Cokakli 2009]; 15-deoxy-DELTA12,14-prostaglandin J2 (treatment of with 30 mM of 15-deoxy-DELTA12,14-prostaglandin J2 increases the expression of heme oxygenase-1, which precedes the induction of matrix metalloproteinases. The 15-deoxy-DELTA12,14-prostaglandin J2-induced upregulation of MMP-1 is abrogated by the heme oxygenase-1 inhibitor zinc protoporphyrin IX as well as introduction of heme oxygenase-1 short interfering RNA) [Kim 2009]
Activators (+) in Homo sapiens: interleukin-1 receptor antagonist (increases active MMP-1 level) [Genevay 2009]; TNF (increases active MMP-1 level) [Genevay 2009]; active MMP-10 does not cleave collagen type 1 directly, it does activate the collagenase MMP-1, EC 3.4.24.7. The ability of active MMP-10 to superactivate MMP-1 creates a plasmin/MMP-10/MMP-1 proteolytic axis effectively enhances collagen type 1 degradation [Wilkins-Port 2009]; 4-aminophenylmercuric acetate (MMP-1 from synovial fibroblasts is activated with 10 mM 4-aminophenylmercuric acetate in 0.1 N NaOH at 37 °C for 3 h) [Williams 2009]
Inhibitors (-) in Homo sapiens: Cys [Seifter 1971, Wooley 1976]; EDTA [Seifter 1971, Wooley 1976]; human fibroblast inhibitor effective against all vertebrate collagenases tested [Welgus 1979]; 1,10-phenanthroline [Wooley 1976]; alpha2-Macroglobulin [Wooley 1976]; dithiothreitol [Wooley 1976]; TVGCEECTV [Vettakkorumakankav 1999]; human tissue factor pathway inhibitor-2 does not bind or inhibit activated matrix metalloproteinase-1 [Du 2003]; 2-[benzyl([[(2-methylphenyl)sulfonyl]amino]carbonyl)amino]-N-hydroxyacetamide [Ilies 2003]; 2-[benzyl([[(4-chlorophenyl)sulfonyl]amino]carbonyl)amino]-N-hydroxyacetamide [Ilies 2003]; 2-[benzyl([[(4-fluorophenyl)sulfonyl]amino]carbonyl)amino]-N-hydroxyacetamide [Ilies 2003]; 2-[benzyl([[(4-methylphenyl)sulfonyl]amino]carbonyl)amino]-N-hydroxyacetamide [Ilies 2003]; N-2-methylphenylsulfonylureido-N-(10,11-dihydro-5H-dibenzo[a,d]cyclohepten-5-yl)-glycine hydroxamate [Ilies 2003]; N-2-methylphenylsulfonylureido-N-(5H-dibenzo[a,d]cyclohepten-5-yl)-glycine hydroxamate [Ilies 2003]; N-2-methylphenylsulfonylureido-N-[(10,11-dihydro-5H-dibenzo[a,d]cyclohepten-5-yl)ethylene]-glycine hydroxamate [Ilies 2003]; N-2-methylphenylsulfonylureido-N-[(5H-dibenzo[a,d]cyclohepten-5-yl)ethylene]-glycine hydroxamate [Ilies 2003]; N-2-methylphenylsulfonylureido-N-[(5H-dibenzo[a,d]cyclohepten-5-yl)methylen]-glycine hydroxamate [Ilies 2003]; N-4-chlorophenylsulfonylureido-N-(5H-dibenzo[a,d]cyclohepten-5-yl)-glycine hydroxamate [Ilies 2003]; N-4-chlorophenylsulfonylureido-N-[(10,11-dihydro-5H-dibenzo[a,d]cyclohepten-5-yl)ethylene]-glycine hydroxamate [Ilies 2003]; N-4-chlorophenylsulfonylureido-N-[(5H-dibenzo[a,d]cyclohepten-5-yl)ethylene]-glycine [Ilies 2003]; N-4-chlorophenylsulfonylureido-N-[(5H-dibenzo[a,d]cyclohepten-5-yl)ethylene]-glycine hydroxamate [Ilies 2003]; N-4-chlorophenylsulfonylureido-N-[(5H-dibenzo[a,d]cyclohepten-5-yl)methylen]-glycine [Ilies 2003]; N-4-chlorophenylsulfonylureido-N-[(5H-dibenzo[a,d]cyclohepten-5-yl)methylen]-glycine hydroxamate [Ilies 2003]; N-4-fluorophenylsulfonylureido-N-(10,11-dihydro-5H-dibenzo[a,d]cyclohepten-5-yl)-glycine hydroxamate [Ilies 2003]; N-4-fluorophenylsulfonylureido-N-(5H-dibenzo[a,d]cyclohepten-5-yl)-glycine hydroxamate [Ilies 2003]; N-4-fluorophenylsulfonylureido-N-[(10,11,dihydro-5H-dibenzo[a,d]cyclohepten-5-yl)methylen]-glycine [Ilies 2003]; N-4-fluorophenylsulfonylureido-N-[(10,11-dihydro-5H-dibenzo[a,d]cyclohepten-5-yl)ethylene]-glycine hydroxamate [Ilies 2003]; N-4-fluorophenylsulfonylureido-N-[(10,11-dihydro-5H-dibenzo[a,d]cyclohepten-5-yl)methylen]-glycine hydroxamate [Ilies 2003]
Inhibitors (-) in Homo sapiens: N-4-fluorophenylsulfonylureido-N-[(5H-dibenzo[a,d]cyclohepten-5-yl)ethylene]-glycine hydroxamate [Ilies 2003]; N-4-fluorophenylsulfonylureido-N-[(5H-dibenzo[a,d]cyclohepten-5-yl)methylen]-glycine [Ilies 2003]; N-4-fluorophenylsulfonylureido-N-[(5H-dibenzo[a,d]cyclohepten-5-yl)methylen]-glycine hydroxamate [Ilies 2003]; N-4-methylphenylsulfonylureido-N-(5H-dibenzo[a,d]cyclohepten-5-yl)-glycine hydroxamate [Ilies 2003]; N-4-methylphenylsulfonylureido-N-[(10,11-dihydro-5H-dibenzo[a,d]cyclohepten-5-yl)ethylene]-glycine hydroxamate [Ilies 2003]; N-4-methylphenylsulfonylureido-N-[(10,11-dihydro-5H-dibenzo[a,d]cyclohepten-5-yl)methylen]-glycine hydroxamate [Ilies 2003]; N-4-methylphenylsulfonylureido-N-[(5H-dibenzo[a,d]cyclohepten-5-yl)ethylene]-glycine hydroxamate [Ilies 2003]; N-4-methylphenylsulfonylureido-N-[(5H-dibenzo[a,d]cyclohepten-5-yl)methylen]-glycine hydroxamate [Ilies 2003]; N-phenylsulfonylureido-N-(5H-dibenzo[a,d]cyclohepten-5-yl)-glycine hydroxamate [Ilies 2003]; N-phenylsulfonylureido-N-[(10,11-dihydro-5H-dibenzo[a,d]cyclohepten-5-yl)methylen]-glycine hydroxamate [Ilies 2003]; N-phenylsulfonylureido-N-[(5H-dibenzo[a,d]cyclohepten-5-yl)methylen]-glycine hydroxamate [Ilies 2003]; CT 1746 [Knauper 2001]; Ro-31-9790 [Knauper 2001]; (3-[(2-hydroxycarbamoyl-ethyl)-(4-nitro-benzyl)-sulfamoyl]-phenyl)-carbamic acid tert-butyl ester [Scozzafava 2000]; 3-[((1R,4S)-7,7-Dimethyl-2-oxo-bicyclo[2.2.1]hept-1-ylmethanesulfonyl)-(4-nitro-benzyl)-amino]-N-hydroxy-propionamide [Scozzafava 2000]; 3-[(2,4-Dinitro-phenylsulfanyl)-(4-nitro-benzyl)-amino]-N-hydroxy-propionamide [Scozzafava 2000]; 3-[(2,5-Dichloro-benzenesulfonyl)-(4-nitro-benzyl)-amino]-N-hydroxy-propionamide [Scozzafava 2000]; 3-[(2-Hydroxycarbamoyl-ethyl)-(4-nitro-benzyl)-sulfamoyl]-benzoic acid [Scozzafava 2000]; 3-[(3-Chloro-4-ethylamino-benzenesulfonyl)-(4-nitro-benzyl)-amino]-N-hydroxy-propionamide [Scozzafava 2000]; 3-[(3-Chloro-4-nitro-benzenesulfonyl)-(4-nitro-benzyl)-amino]-N-hydroxy-propionamide [Scozzafava 2000]; 3-[(4-Bromo-benzenesulfonyl)-(4-nitro-benzyl)-amino]-N-hydroxy-propionamide [Scozzafava 2000]; 3-[(4-Chloro-benzenesulfonyl)-(4-nitro-benzyl)-amino]-N-hydroxy-propionamide [Scozzafava 2000]; 3-[(4-Fluoro-benzenesulfonyl)-(4-nitro-benzyl)-amino]-N-hydroxy-propionamide [Scozzafava 2000]; 3-[(5-Dimethylamino-naphthalene-1-sulfonyl)-(4-nitro-benzyl)-amino]-N-hydroxy-propionamide [Scozzafava 2000]; 3-[(Heptadecachlorooctane-1-sulfonyl)-(4-nitro-benzyl)-amino]-N-hydroxy-propionamide [Scozzafava 2000]
Inhibitors (-) in Homo sapiens: 3-[3-(2,4-Dichloro-phenyl)-1-(4-nitro-benzyl)-ureido]-N-hydroxy-propionamide [Scozzafava 2000]; 3-[3-(3,4-Dichloro-phenyl)-1-(4-nitro-benzyl)-ureido]-N-hydroxy-propionamide [Scozzafava 2000]; 3-[3-(3-Chloro-phenyl)-1-(4-nitro-benzyl)-ureido]-N-hydroxy-propionamide [Scozzafava 2000]; 3-[3-(4-Chloro-phenyl)-1-(4-nitro-benzyl)-ureido]-N-hydroxy-propionamide [Scozzafava 2000]; 3-[3-(4-Chloro-phenylsulfonyl)-1-(4-nitro-benzyl)-ureido]-N-hydroxy-propionamide [Scozzafava 2000]; 3-[3-(4-Fluoro-phenyl)-1-(4-nitro-benzyl)-ureido]-N-hydroxy-propionamide [Scozzafava 2000]; 3-[3-(4-Fluoro-phenylsulfonyl)-1-(4-nitro-benzyl)-ureido]-N-hydroxy-propionamide [Scozzafava 2000]; 3-[3-Benzoyl-1-(4-nitro-benzyl)-ureido]-N-hydroxy-propionamide [Scozzafava 2000]; 3-[Benzenesulfonyl-(4-nitro-benzyl)-amino]-N-hydroxy-propionamide [Scozzafava 2000]; 3-[[3-[3-(4-chloro-phenylsulfonyl)-ureido]-benzenesulfonyl]-(4-nitro-benzyl)-amino]-N-hydroxy-propionamide [Scozzafava 2000]; 3-[[3-[3-(4-fluoro-phenylsulfonyl)-ureido]-benzenesulfonyl]-(4-nitro-benzyl)-amino]-N-hydroxy-propionamide [Scozzafava 2000]; 3-[[4-[3-(4-chloro-phenylsulfonyl)-ureido]-benzenesulfonyl]-(4-nitro-benzyl)-amino]-N-hydroxy-propionamide [Scozzafava 2000]; 3-[[4-[3-(4-fluoro-phenylsulfonyl)-ureido]-benzenesulfonyl]-(4-nitro-benzyl)-amino]-N-hydroxy-propionamide [Scozzafava 2000]; 4-[(2-Hydroxycarbamoyl-ethyl)-(4-nitro-benzyl)-sulfamoyl]-benzoic acid [Scozzafava 2000]; N-Hydroxy-3-[(2-nitro-benzenesulfonyl)-(4-nitro-benzyl)-amino]-propionamide [Scozzafava 2000]; N-Hydroxy-3-[(3-nitro-benzenesulfonyl)-(4-nitro-benzyl)-amino]-propionamide [Scozzafava 2000]; N-Hydroxy-3-[(4-iodo-benzenesulfonyl)-(4-nitro-benzyl)-amino]-propionamide [Scozzafava 2000]; N-Hydroxy-3-[(4-methoxy-benzenesulfonyl)-(4-nitro-benzyl)-amino]-propionamide [Scozzafava 2000]; N-Hydroxy-3-[(4-nitro-benzenesulfonyl)-(4-nitro-benzyl)-amino]-propionamide [Scozzafava 2000]; N-Hydroxy-3-[(4-nitro-benzyl)-(2,4,6-trimethyl-benzenesulfonyl)-amino]-propionamide [Scozzafava 2000]; N-Hydroxy-3-[(4-nitro-benzyl)-(2-nitro-phenylsulfanyl)-amino]-propionamide [Scozzafava 2000]; N-Hydroxy-3-[(4-nitro-benzyl)-(3-trifluoromethyl-benzenesulfonyl)-amino]-propionamide [Scozzafava 2000]; N-Hydroxy-3-[(4-nitro-benzyl)-(4-nitro-phenylsulfanyl)-amino]-propionamide [Scozzafava 2000]; N-Hydroxy-3-[(4-nitro-benzyl)-(nonachlorobutane-1-sulfonyl)-amino]-propionamide [Scozzafava 2000]; N-Hydroxy-3-[(4-nitro-benzyl)-(quinoline-8-sulfonyl)-amino]-propionamide [Scozzafava 2000]
Inhibitors (-) in Homo sapiens: N-Hydroxy-3-[(4-nitro-benzyl)-(toluene-4-sulfonyl)-amino]-propionamide [Scozzafava 2000]; N-Hydroxy-3-[(4-nitro-benzyl)-pentafluorobenzenesulfonyl-amino]-propionamide [Scozzafava 2000]; N-Hydroxy-3-[(4-nitro-benzyl)-phenylmethanesulfonyl-amino]-propionamide [Scozzafava 2000]; N-Hydroxy-3-[(4-nitro-benzyl)-trichloromethanesulfonyl-amino]-propionamide [Scozzafava 2000]; N-Hydroxy-3-[(4-nitro-benzyl)-trifluoromethanesulfonyl-amino]-propionamide [Scozzafava 2000]; N-hydroxy-3-[(4-nitro-benzyl)-[3-(3-o-tolylsulfonyl-ureido)-benzenesulfonyl]-amino]-propionamide [Scozzafava 2000]; N-hydroxy-3-[(4-nitro-benzyl)-[3-(3-p-tolylsulfonyl-ureido)-benzenesulfonyl]-amino]-propionamide [Scozzafava 2000]; N-hydroxy-3-[(4-nitro-benzyl)-[3-(3-phenylsulfonyl-ureido)-benzenesulfonyl]-amino]-propionamide [Scozzafava 2000]; N-hydroxy-3-[(4-nitro-benzyl)-[4-(3-o-tolylsulfonyl-ureido)-benzenesulfonyl]-amino]-propionamide [Scozzafava 2000]; N-hydroxy-3-[(4-nitro-benzyl)-[4-(3-p-tolylsulfonyl-ureido)-benzenesulfonyl]-amino]-propionamide [Scozzafava 2000]; N-hydroxy-3-[(4-nitro-benzyl)-[4-(3-phenylsulfonyl-ureido)-benzenesulfonyl]-amino]-propionamide [Scozzafava 2000]; N-Hydroxy-3-[(naphthalene-1-sulfonyl)-(4-nitro-benzyl)-amino]-propionamide [Scozzafava 2000]; N-Hydroxy-3-[(naphthalene-2-sulfonyl)-(4-nitro-benzyl)-amino]-propionamide [Scozzafava 2000]; N-Hydroxy-3-[1-(4-nitro-benzyl)-3-o-tolylsulfonyl-ureido]-propionamide [Scozzafava 2000]; N-Hydroxy-3-[1-(4-nitro-benzyl)-3-p-tolylsulfonyl-ureido]-propionamide [Scozzafava 2000]; N-Hydroxy-3-[1-(4-nitro-benzyl)-3-phenylsulfonyl-ureido]-propionamide [Scozzafava 2000]; N-Hydroxy-3-[dimethylsulfamoyl-(4-nitro-benzyl)-amino]-propionamide [Scozzafava 2000]; N-Hydroxy-3-[methanesulfonyl-(4-nitro-benzyl)-amino]-propionamide [Scozzafava 2000]; [3-[(2-hydroxycarbamoyl-ethyl)-(4-nitro-benzyl)-sulfamoyl]-phenyl]-carbamic acid tert-butyl ester [Scozzafava 2000]; [4-[(2-hydroxycarbamoyl-ethyl)-(4-nitro-benzyl)-sulfamoyl]-phenyl]-carbamic acid tert-butyl ester [Scozzafava 2000]; [5-[(2-hydroxycarbamoyl-ethyl)-(4-nitro-benzyl)-sulfamoyl]-2-methoxy-phenyl]-carbamic acid tert-butyl ester [Scozzafava 2000]; sulfur based inhibitors [Fujisawa 2002]; ClCH2CO-(N-OH)Leu-Ala-Gly-NH2 (2-5 mM, 25°C, pH 7.4, Tris buffer, strong irreversible inhibition, inhibition increases with higher temperatures and inhibitor concentration) [Lin 1991]; ClCH2CO-(N-OH)Phe-Ala-Ala-NH2 [Lin 1991]; phthaloyl-Gly(P)-Ile-Trp-NHBzl (50 µM, 25°C, pH 7.4, Tris buffer, reversible inhibition, protects the enzyme partially from inactivation by ClCH2CO-(N-OH)Leu-Ala-Gly-NH2) [Lin 1991]
Inhibitors (-) in Homo sapiens: Ac-Pro-Leu-Gly-SCH(iBu)CO-Leu-Leu-GlyOEt (pH 6.5, 25 °C, 50 mM HEPES buffer, 10 mM CaCl2, 1 mM 4,4'-dithiodipyridine) [Galardy 1992]; C3H7-POOH-Ile-Trp-NHMe (phosphonamidate inhibitor, pH 6.5, 25 °C, 50 mM HEPES buffer, 10 mM CaCl2, 1 mM 4,4'-dithiodipyridine) [Galardy 1992]; EtO-POOH-CH2-Leu-Trp-NHMe (pH 6.5, 25 °C, 50 mM HEPES buffer, 10 mM CaCl2, 1 mM 4,4'-dithiodipyridine) [Galardy 1992]; EtO-POOH-Ile-Ala-Gly (phosphoramidate inhibitor, pH 6.5, 25 °C, 50 mM HEPES buffer, 10 mM CaCl2, 1 mM 4,4'-dithiodipyridine, substrate Ac-Pro-Leu-Gly-SCH(iBu)CO-Leu-Leu-GlyOEt) [Galardy 1992]; EtO-POOH-Ile-Ala-Gly-Gln-Arg-Gly (phosphoramidate inhibitor, pH 6.5, 25 °C, 50 mM HEPES buffer, 10 mM CaCl2, 1 mM 4,4'-dithiodipyridine, substrate Ac-Pro-Leu-Gly-SCH(iBu)CO-Leu-Leu-GlyOEt, weak inhibition) [Galardy 1992]; EtO-POOH-Ile-Ala-Gly-Glu-Arg(NO2)-Gly (phosphoramidate inhibitor, pH 6.5, 25 °C, 50 mM HEPES buffer, 10 mM CaCl2, 1 mM 4,4'-dithiodipyridine, substrate Ac-Pro-Leu-Gly-SCH(iBu)CO-Leu-Leu-GlyOEt, weak inhibition) [Galardy 1992]; EtO-POOH-Ile-Ala-Gly-Glu-Arg-Gly (phosphoramidate inhibitor, pH 6.5, 25 °C, 50 mM HEPES buffer, 10 mM CaCl2, 1 mM 4,4'-dithiodipyridine, substrate Ac-Pro-Leu-Gly-SCH(iBu)CO-Leu-Leu-GlyOEt, weak inhibition) [Galardy 1992]; EtO-POOH-Ile-Leu-Gly (phosphoramidate inhibitor, pH 6.5, 25 °C, 50 mM HEPES buffer, 10 mM CaCl2, 1 mM 4,4'-dithiodipyridine, substrate Ac-Pro-Leu-Gly-SCH(iBu)CO-Leu-Leu-GlyOEt) [Galardy 1992]; EtO-POOH-Ile-Trp-NHMe (phosphoramidate inhibitor, pH 6.5, 25 °C, 50 mM HEPES buffer, 10 mM CaCl2, 1 mM 4,4'-dithiodipyridine, substrate Ac-Pro-Leu-Gly-SCH(iBu)CO-Leu-Leu-GlyOEt) [Galardy 1992]; EtO-POOH-Ile-Tyr(OBzl)-Gly (phosphoramidate inhibitor, pH 6.5, 25 °C, 50 mM HEPES buffer, 10 mM CaCl2, 1 mM 4,4'-dithiodipyridine, substrate Ac-Pro-Leu-Gly-SCH(iBu)CO-Leu-Leu-GlyOEt) [Galardy 1992]; EtO-POOH-Ile-Tyr-Gly (phosphoramidate inhibitor, pH 6.5, 25 °C, 50 mM HEPES buffer, 10 mM CaCl2, 1 mM 4,4'-dithiodipyridine, substrate Ac-Pro-Leu-Gly-SCH(iBu)CO-Leu-Leu-GlyOEt) [Galardy 1992]; hexyl-POOH-CH2-Leu-Trp-NHMe (pH 6.5, 25 °C, 50 mM HEPES buffer, 10 mM CaCl2, 1 mM 4,4'-dithiodipyridine) [Galardy 1992]; hexyl-POOH-Leu-Trp-NHMe (pH 6.5, 25 °C, 50 mM HEPES buffer, 10 mM CaCl2, 1 mM 4,4'-dithiodipyridine) [Galardy 1992]; hexyl-POOH-O-Leu-Trp-NHMe (pH 6.5, 25 °C, 50 mM HEPES buffer, 10 mM CaCl2, 1 mM 4,4'-dithiodipyridine) [Galardy 1992]; naphthoyl-Gly-PSI[POOHCH2]-Leu-Trp-NHBzl (pH 6.5, 25 °C, 50 mM HEPES buffer, 10 mM CaCl2, 1 mM 4,4'-dithiodipyridine) [Galardy 1992]
Inhibitors (-) in Homo sapiens: phthaloyl-Gly(P)-Ile-Trp-(R)NHCH-(Me)Ph (phosphonamidate inhibitor, pH 6.5, 25 °C, 50 mM HEPES buffer, 10 mM CaCl2, 1 mM 4,4'-dithiodipyridine) [Galardy 1992]; phthaloyl-Gly-PSI[POOHNH]-Ile-Trp-(S)NHCH-(Me)Ph (phosphonamidate inhibitor, pH 6.5, 25 °C, 50 mM HEPES buffer, 10 mM CaCl2, 1 mM 4,4'-dithiodipyridine) [Galardy 1992]; exopolysaccharide (obtained from mycelial culture of Grifola frondosa HB0071 may contribute to inhibitory action in photoaging skin by reducing the MMP-1-related matrix degradation system) [Bae 2005]; disodium isostearyl 2-O-L-ascorbyl phosphate (i.e. disodium 2-(1,3,3-trimethyl-n-butyl)-5,7,7-trimethyl-n-octyl-L-ascorbyl phosphate or VCP-IS-2Na, an amphiphilic vitamin C derivative, increases proliferation of normal human skin fibroblasts, NHDFs and NB1RGBs, by 123% and 135% and inhibits MMP-1 production by a maximum of 19% and 11% in NHDF and NB1RGB cells at 0.05 mM, respectively) [Shibayama 2008]; tissue inhibitor of matrix metalloproteinase-1 (is not influenced by substance P) [Ramos 2007]; Tissue inhibitor of metalloproteinase-1 (TIMP-1) [Fineschi 2006]; the JNK inhibitor SP600125 inhibits rapamycin-induced MMP-1 gene transactivation and AP-1/DNA interactions, overview [Poulalhon 2006]; epigallocatechin-3-gallate [Shim 2008]; panduratin A, isolated from Kaempferia pandurata, suppresses MMP-1 expression and enhances the expression of type-1 procollagen in UV-irradiated skin fibroblasts, overview [Shim 2008]; after hyperglycaemic treatment of keratinocytes, expression of matrix metalloproteinase-1 and alpha2beta1 integrin is significantly downregulated [Lan 2009]; not inhibitory: tissue inhibitor of matrix metalloproteinase-1 [Packard 2009]; tissue inhibitor of matrix metalloproteinase-2 (0.1 microM, inhibits both protease activity and migration in a 3-dimensional cross-linked collagen matrix) [Packard 2009]; TIMP-1 [Pietruska 2009, Goffin 2010, Li 2010, Wang 2009]; TIMP-2 [Pietruska 2009, Goffin 2010]; dexamethasone (significantly decreases active MMP-1 level and inhibits active MMP-1) [Genevay 2009]; GM6001 (a broad-spectrum MMP inhibitor) [Wilkins-Port 2009]; PAI-1 (functions as an upstream regulator of a MMP-1-initiated collagenolytic phenotype, it blocks conversion of MMP-1 to its active form. Neutralization of endogenous PAI-1 with function blocking antibodies accelerates both collagenolysis and activation of MMP-1) [Wilkins-Port 2009]; tissue inhibitors of metalloproteinase-1 (i.e. TIMP-1) [Cao 2010]

References:
[Seifter 1971] Seifter, S.; Harper, E. The collagenases (1971), The Enzymes, 3rd Ed. (Boyer, P. D. , ed. ), 3, 649-697.
[Welgus 1979] Welgus, H.G.; Stricklin, G.P.; Eisen, A.Z.; Bauer, E.A.; Cooney, R.V.; Jeffrey, J.J. A specific inhibitor of vertebrate collagenases produced by human skin fibroblasts (1979), J. Biol. Chem., 254, 1938-1943.
[Wooley 1976] Wooley, D.E.; Tucker, J.S.; Green, G.; Evanson, J.M. A neutral collagenase from human gastric mucosa (1976), Biochem. J., 153, 119-126.
[Vettakkorumakankav 1999] Vettakkorumakankav, N.N.; Ananthanarayanan, V.S. Ca2+ and Zn2+ binding properties of peptide substrates of vertebrate collagenase, MMP-1 (1999), Biochim. Biophys. Acta, 1432, 356-370.
[Du 2003] Du, X.; Chand, H.S.; Kisiel, W. Human tissue factor pathway inhibitor-2 does not bind or inhibit activated matrix metalloproteinase-1 (2003), Biochim. Biophys. Acta, 1621, 242-245.
[Ilies 2003] Ilies, M.; Banciu, M.D.; Scozzafava, A.; Ilies, M.A.; Caproiu, M.T.; Supuran, C.T. Protease inhibitors: synthesis of bacterial collagenase and matrix metalloproteinase inhibitors incorporating arylsulfonylureido and 5-dibenzo-suberenyl/suberyl moieties (2003), Bioorg. Med. Chem., 11, 2227-2239.
[Knauper 2001] Knauper, V.; Patterson, M.L.; Gomis-Ruth, F.X.; Smith, B.; Lyons, A.; Docherty, A.J.; Murphy, G. The role of exon 5 in fibroblast collagenase (MMP-1) substrate specificity and inhibitor selectivity (2001), Eur. J. Biochem., 268, 1888-1896.
[Scozzafava 2000] Scozzafava, A.; Ilies, M.A.; Manole, G.; Supuran, C.T. Protease inhibitors. Part 12. Synthesis of potent matrix metalloproteinase and bacterial collagenase inhibitors incorporating sulfonylated N-4-nitrobenzyl-beta-alanine hydroxamate moieties (2000), Eur. J. Pharm. Sci., 11, 69-79.
[Chung 2000] Chung, L.; Shimokawa, K.I.; Dinakarpandian, D.; Grams, F.; Fields, G.B.; Nagase, H. Identification of the 183RWTNNFREY191 region as a critical segment of matrix metalloproteinase 1 for the expression of collagenolytic activity (2000), J. Biol. Chem., 275, 29610-29617.
[Fujisawa 2002] Fujisawa, T.; Odake, S.; Ogawa, Y.; Yasuda, J.; Morikawa, T. Sulfur based inhibitors of matrix metalloproteinase-1 (2002), Pept. Sci., 38, 171-174.
[Lin 1991] Lin, T.Y.; Kuo, D.W. Inactivation of human fibroblast collagenase by chloroacetyl N-hydroxypeptide derivatives (1991), J. Enzyme Inhib., 5, 33-40.
[Galardy 1992] Galardy, R.E.; Grobelny, D.; Kortylewicz, Z.P.; Poncz, L. Inhibition of human skin fibroblast collagenase by phosphorus-containing peptides (1992), Matrix Suppl., 1, 259-262.
[Bae 2005] Bae, J.T.; Sim, G.S.; Lee, D.H.; Lee, B.C.; Pyo, H.B.; Choe, T.B.; Yun, J.W. Production of exopolysaccharide from mycelial culture of Grifola frondosa and its inhibitory effect on matrix metalloproteinase-1 expression in UV-irradiated human dermal fibroblasts (2005), FEMS Microbiol. Lett., 251, 347-354.
[Tucker 2008] Tucker, L.A.; Zhang, Q.; Sheppard, G.S.; Lou, P.; Jiang, F.; McKeegan, E.; Lesniewski, R.; Davidsen, S.K.; Bell, R.L.; Wang, J. Ectopic expression of methionine aminopeptidase-2 causes cell transformation and stimulates proliferation (2008), Oncogene, 2008, 1-10.
[Shibayama 2008] Shibayama, H.; Hisama, M.; Matsuda, S.; Ohtsuki, M.; Iwaki, M. Effect of a novel ascorbic derivative, disodium isostearyl 2-O-L-ascorbyl phosphate on human dermal fibroblasts: increased collagen synthesis and inhibition of MMP-1 (2008), Biol. Pharm. Bull., 31, 563-568.
[Ramos 2007] Ramos, C.; Montano, M.; Cisneros, J.; Sommer, B.; Delgado, J.; Gonzalez-Avila, G. Substance P up-regulates matrix metalloproteinase-1 and down-regulates collagen in human lung fibroblast (2007), Exp. Lung Res., 33, 151-167.
[Fineschi 2006] Fineschi, S.; Reith, W.; Guerne, P.A.; Dayer, J.; Chizzolini, C. Proteasome blockade exerts an antifibrotic activity by coordinately down-regulating type I collagen and tissue inhibitor of metalloproteinase-1 and up-regulating metalloproteinase-1 production in human dermal fibroblasts (2006), FASEB J., 20, 562-564.
[Poulalhon 2006] Poulalhon, N.; Farge, D.; Roos, N.; Tacheau, C.; Neuzillet, C.; Michel, L.; Mauviel, A.; Verrecchia, F. Modulation of collagen and MMP-1 gene expression in fibroblasts by the immunosuppressive drug rapamycin. A direct role as an antifibrotic agent? (2006), J. Biol. Chem., 281, 33045-33052.
[Shim 2008] Shim, J.S.; Kwon, Y.Y.; Hwang, J.K. The effects of panduratin A isolated from Kaempferia pandurata on the expression of matrix metalloproteinase-1 and type-1 procollagen in human skin fibroblasts (2008), Planta Med., 74, 239-244.
[Nareika 2009] Nareika, A.; Sundararaj, K.P.; Im, Y.B.; Game, B.A.; Lopes-Virella, M.F.; Huang, Y. High glucose and interferon gamma synergistically stimulate MMP-1 expression in U937 macrophages by increasing transcription factor STAT1 activity (2009), Atherosclerosis, 202, 363-371.
[Cokakli 2009] Cokakli, M.; Erdal, E.; Nart, D.; Yilmaz, F.; Sagol, O.; Kilic, M.; Karademir, S.; Atabey, N. Differential expression of Caveolin-1 in hepatocellular carcinoma: correlation with differentiation state, motility and invasion (2009), BMC Cancer, 9, 65.
[Lan 2009] Lan, C.C.; Wu, C.S.; Kuo, H.Y.; Huang, S.M.; Chen, G.S. Hyperglycaemic conditions hamper keratinocyte locomotion via sequential inhibition of distinct pathways: new insights on poor wound closure in patients with diabetes (2009), Br. J. Dermatol., 160, 1206-1214.
[Kim 2009] Kim, D.H.; Kim, J.H.; Kim, E.H.; Na, H.K.; Cha, Y.N.; Chung, J.H.; Surh, Y.J. 15-Deoxy-DELTA12,14-prostaglandin J2 upregulates the expression of heme oxygenase-1 and subsequently matrix metalloproteinase-1 in human breast cancer cells: possible roles of iron and ROS (2009), Carcinogenesis, 30, 645-654.
[Packard 2009] Packard, B.Z.; Artym, V.V.; Komoriya, A.; Yamada, K.M. Direct visualization of protease activity on cells migrating in three-dimensions (2009), Matrix Biol., 28, 3-10.
[Pietruska 2009] Pietruska, M.; Pietruski, J.; Skurska, A.; Bernaczyk, A.; Zak, J.; Zelazowska, B.; Dolinska, E.; Paniczko-Drezek, A.; Wysocka, J. Assessment of aprotinin influence on periodontal clinical status and matrix metalloproteinases 1, 2 and their tissue inhibitors saliva concentrations in patients with chronic periodontitis (2009), Adv. Med. Sci., 54, 239-246.
[Genevay 2009] Genevay, S.; Finckh, A.; Mezin, F.; Tessitore, E.; Guerne, P.A. Influence of cytokine inhibitors on concentration and activity of MMP-1 and MMP-3 in disc herniation (2009), Arthritis Res. Ther., 11, R169.
[Goffin 2010] Goffin, L.; Seguin-Estevez, Q.; Alvarez, M.; Reith, W.; Chizzolini, C. Transcriptional regulation of matrix metalloproteinase-1 and collagen 1A2 explains the anti-fibrotic effect exerted by proteasome inhibition in human dermal fibroblasts (2010), Arthritis Res. Ther., 12, R73.
[Wilkins-Port 2009] Wilkins-Port, C.E.; Ye, Q.; Mazurkiewicz, J.E.; Higgins, P.J. TGF-beta1 + EGF-initiated invasive potential in transformed human keratinocytes is coupled to a plasmin/MMP-10/MMP-1-dependent collagen remodeling axis: role for PAI-1 (2009), Cancer Res., 69, 4081-4091.
[Soumetz 2009] Soumetz, F.C.; Pastorino, L.; Ruggiero, C. Development of a piezoelectric immunosensor for matrix metalloproteinase-1 detection (2009), Conf. Proc. IEEE Eng. Med. Biol. Soc., 2009, 2775-2778.
[Cao 2010] Cao, Z.; Li, C.; Zhu, G. Inhibitory effects of baicalin on IL-1beta-induced MMP-1/TIMP-1 and its stimulated effect on collagen-I production in human periodontal ligament cells (2010), Eur. J. Pharmacol., 641, 1-6.
[Bauer 2009] Bauer, J.; Huy, C.; Brenmoehl, J.; Obermeier, F.; Bock, J. Matrix metalloproteinase-1 expression induced by IL-1beta requires acid sphingomyelinase (2009), FEBS Lett., 583, 915-920.
[Guise 2009] Guise, T.A. Breaking down bone: new insight into site-specific mechanisms of breast cancer osteolysis mediated by metalloproteinases (2009), GENES DEV., 23, 2117-2123.
[Li 2010] Li, Y.; Samuvel, D.; Sundararaj, K.; Lopes-Virella, M.; Huang, Y. IL-6 and high glucose synergistically upregulate MMP-1 expression by U937 mononuclear phagocytes via ERK1/2 and JNK pathways and c-Jun (2010), J. Cell. Biochem., 110, 248-259.
[Green 2010] Green, J.A.; Elkington, P.T.; Pennington, C.J.; Roncaroli, F.; Dholakia, S.; Moores, R.C.; Bullen, A.; Porter, J.C.; Agranoff, D.; Edwards, D.R.; Friedland, J.S. Mycobacterium tuberculosis upregulates microglial matrix metalloproteinase-1 and -3 expression and secretion via NF-kappaB- and activator protein-1-dependent monocyte networks (2010), J. Immunol., 184, 6492-6503.
[Shim 2009] Shim, J.S.; Choi, E.J.; Lee, C.W.; Kim, H.S.; Hwang, J.K. Matrix metalloproteinase-1 inhibitory activity of Kaempferia pandurata Roxb (2009), J. Med. Food, 12, 601-607.
[Zeldich 2010] Zeldich, E.; Koren, R.; Dard, M.; Weinberg, E.; Weinreb, M.; Nemcovsky, C.E. Enamel matrix derivative induces the expression of tissue inhibitor of matrix metalloproteinase-3 in human gingival fibroblasts via extracellular signal-regulated kinase (2010), J. Periodontal Res., 45, 200-206.
[Williams 2009] Williams, K.E.; Olsen, D.R. Matrix metalloproteinase-1 cleavage site recognition and binding in full-length human type III collagen (2009), Matrix Biol., 28, 373-379.
[Wang 2009] Wang, Y.D.; Tan, X.Y.; Zhang, K. Correlation of plasma MMP-1 and TIMP-1 levels and the colonic mucosa expressions in patients with ulcerative colitis (2009), Mediators Inflamm., 2009, 275072.
[Gioia 2010] Gioia, M.; Fasciglione, G.F.; Monaco, S.; Iundusi, R.; Sbardella, D.; Marini, S.; Tarantino, U.; Coletta, M. pH dependence of the enzymatic processing of collagen I by MMP-1 (fibroblast collagenase), MMP-2 (gelatinase A), and MMP-14 ectodomain (2010), J. Biol. Inorg. Chem., 15, 1219-1232.
[Nguyen 2013] Nguyen, T.T.; Moon, Y.H.; Ryu, Y.B.; Kim, Y.M.; Nam, S.H.; Kim, M.S.; Kimura, A.; Kim, D. The influence of flavonoid compounds on the in vitro inhibition study of a human fibroblast collagenase catalytic domain expressed in E. coli (2013), Enzyme Microb. Technol., 52, 26-31.
[Lu 2013] Lu, W.; Zhu, J.; Zou, S.; Li, X.; Huang, J. The efficient expression of human fibroblast collagenase in Escherichia coli and the discovery of flavonoid inhibitors (2013), J. Enzyme Inhib. Med. Chem., 28, 741-746.
[Karabencheva-Christova 2017] Karabencheva-Christova, T.G.; Christov, C.Z.; Fields, G.B. Collagenolytic matrix metalloproteinase structure-function relationships insights from molecular dynamics studies (2017), Adv. Protein Chem. Struct. Biol., 109, 1-24 .
[Stawikowski 2015] Stawikowski, M.J.; Stawikowska, R.; Fields, G.B. Collagenolytic matrix metalloproteinase activities toward peptomeric triple-helical substrates (2015), Biochemistry, 54, 3110-3121 .
[Solomonov 2016] Solomonov, I.; Zehorai, E.; Talmi-Frank, D.; Wolf, S.G.; Shainskaya, A.; Zhuravlev, A.; Kartvelishvily, E.; Visse, R.; Levin, Y.; Kampf, N.; Jaitin, D.A.; David, E.; Amit, I.; Nagase, H.; Sagi, I. Distinct biological events generated by ECM proteolysis by two homologous collagenases (2016), Proc. Natl. Acad. Sci. USA, 113, 10884-10889 .